Organism: Neurospora crassa (strain ATCC 24698 / 74-OR23-1A / CBS 708.71 / DSM 1257 / FGSC 987)

Sub-pathway: alpha-D-mannose 1-phosphate from D-fructose 6-phosphate
Step 1 of 2: Mannose-6-phosphate isomerase, gene 103E1.170, UniProt Q870Y1, EC 5.3.1.8
  D-mannose 6-phosphate = D-fructose 6-phosphate [RHEA:12356]
  Cofactors: Zn(2+)
  Location: Cytoplasm

Sub-pathway: GDP-alpha-D-mannose from alpha-D-mannose 1-phosphate (GTP route)
Step 1 of 1: Mannose-1-phosphate guanyltransferase, gene mpg-1, UniProt Q7RVR8, EC 2.7.7.13
  alpha-D-mannose 1-phosphate + GTP + H(+) = GDP-alpha-D-mannose + diphosphate [RHEA:15229]
  Location: Cytoplasm

Pathway: GDP-alpha-D-mannose biosynthesis (nucleotide-sugar biosynthesis) in Neurospora crassa (strain ATCC 24698 / 74-OR23-1A / CBS 708.71 / DSM 1257 / FGSC 987).
